MNXR147937: site-specific DNA-methyltransferase (adenine-specific)

Reaction: S-adenosyl-L-homocysteine + H(+) + an N6-methyladenine in DNA = S-adenosyl-L-methionine + an adenine in DNA
Mass and charge balanced.
Compounds:
- S-adenosyl-L-homocysteine (MNXM1102167; chebi:57856), C14H20N6O5S, charge 0, SMILES NC1=NC=NC2=C1N=CN2[C@@H]1O[C@H](CSCC[C@H]([NH3+])C(=O)[O-])[C@@H](O)[C@H]1O
- H(+) (MNXM1; mnx:PROTON), H, charge 1, SMILES [H+]
- an N6-methyladenine in DNA (MNXM731690; metacycM:DNA-Containing-N6-Methyladenine), C11H13N5O9P2*2, charge -2, SMILES [*]OP(=O)([O-])OC[C@H]1O[C@@H](N2C=NC3=C(NC)N=CN=C32)C[C@@H]1OP(=O)([O-])O[*]
- S-adenosyl-L-methionine (MNXM1363767; chebi:59789), C15H23N6O5S, charge 1, SMILES C[S+](CC[C@H]([NH3+])C(=O)[O-])C[C@H]1O[C@@H](N2C=NC3=C2N=CN=C3N)[C@H](O)[C@@H]1O
- an adenine in DNA (MNXM726874; metacycM:DNA-Adenines), C10H11N5O9P2*2, charge -2, SMILES [*]OP(=O)([O-])OC[C@H]1O[C@@H](N2C=NC3=C(N)N=CN=C32)C[C@@H]1OP(=O)([O-])O[*]
EC numbers: 2.1.1.72 (site-specific DNA-methyltransferase (adenine-specific))

The same reaction in each source database:
- MetaCyc 2.1.1.72-RXN: S-adenosyl-L-methionine + an adenine in DNA => S-adenosyl-L-homocysteine + an N6-methyladenine in DNA + H+
